S-glutathionylation as a regulator for Ras-mitogen-activated protein kinase pathways in cancer
S-Glutathionylation: From Molecular Mechanisms to Health Outcomes. Ying Xiong, et al. Antioxid Redox Signal. 2011 Jul 1;15(1):233-270. PMC3110090, F7

S-glutathionylation as a regulator for Ras-mitogen-activated protein kinase pathways in cancer. This figure depicts several sites in the Ras-mitogen-activated protein kinase pathway in cancer cells where reversible glutathionylation may serve as a potential regulatory mechanism. Ras, PKA, PKC, SHP-1, SHP-2, PTP1B, SERCA, RyR, and S100 proteins are highlighted, indicating that they are the targets of this modification.
